EC 4.3.2.1: argininosuccinate lyase (part 1 of 2)

Other names: arginosuccinase; N-(L-argininosuccinate) arginine-lyase; omega-N-(L-arginino)succinate arginine-lyase
Class: Lyases (EC 4.-.-.-) > Carbon-nitrogen lyases (EC 4.3.-.-) > Lyases acting on amides, amidines, etc (EC 4.3.2.-)
Reaction catalysed:
- 2-(N(omega)-L-arginino)succinate = fumarate + L-arginine
Rhea reactions: 2-(N(omega)-L-arginino)succinate = fumarate + L-arginine (RHEA:24020)
Pathways recorded on its proteins:
- Amino-acid biosynthesis; L-arginine biosynthesis; L-arginine from L-ornithine and carbamoyl phosphate (621)
- Nitrogen metabolism; urea cycle; L-arginine and fumarate from (N(omega)-L-arginino)succinate (6)
- Amino-acid biosynthesis; L-arginine biosynthesis; N(2)-acetyl-L-ornithine from L-glutamate (2)

Swiss-Prot proteins (621 in 615 organisms):
- Acaryochloris marina (strain MBIC 11017): argH (B0CEZ5)
- Acetivibrio thermocellus (strain ATCC 27405 / DSM 1237 / JCM 9322 / NBRC 103400 / NCIMB 10682 / NRRL B-4536 / VPI 7372) (Clostridium thermocellum): argH (A3DBU0)
- Acidiphilium cryptum (strain JF-5): argH (A5FWI3)
- Acidobacterium capsulatum (strain ATCC 51196 / DSM 11244 / BCRC 80197 / JCM 7670 / NBRC 15755 / NCIMB 13165 / 161): argH (C1F4E8)
- Acidothermus cellulolyticus (strain ATCC 43068 / DSM 8971 / 11B): argH (A0LUB8)
- Acidovorax ebreus (strain TPSY) (Diaphorobacter sp. (strain TPSY)): argH (B9MDU0)
- Acidovorax sp. (strain JS42): argH (A1WB09)
- Acinetobacter baumannii (strain AB0057): argH (B7I338)
- Acinetobacter baumannii (strain AB307-0294): argH (B7H1L9)
- Acinetobacter baumannii (strain ACICU): argH (B2I1W9)
- Acinetobacter baumannii (strain ATCC 17978 / DSM 105126 / CIP 53.77 / LMG 1025 / NCDC KC755 / 5377): argH (A3M1E0)
- Acinetobacter baumannii (strain AYE): argH (B0VDE4)
- Acinetobacter baumannii (strain SDF): argH (B0VMC7)
- Acinetobacter baylyi (strain ATCC 33305 / BD413 / ADP1): argH (Q6FFB2)
- Actinobacillus pleuropneumoniae serotype 3 (strain JL03): argH (B0BQC2)
- Actinobacillus pleuropneumoniae serotype 5b (strain L20): argH (A3N1I1)
- Actinobacillus pleuropneumoniae serotype 7 (strain AP76): argH (B3GY67)
- Actinobacillus succinogenes (strain ATCC 55618 / DSM 22257 / CCUG 43843 / 130Z): argH (A6VKY5)
- Aeromonas hydrophila subsp. hydrophila (strain ATCC 7966 / DSM 30187 / BCRC 13018 / CCUG 14551 / JCM 1027 / KCTC 2358 / NCIMB 9240 / NCTC 8049): argH (A0KFV4)
- Aeromonas salmonicida (strain A449): argH (A4SIM6)
- Agrobacterium fabrum (strain C58 / ATCC 33970) (Agrobacterium tumefaciens (strain C58)): argH1 (Q8U9X6), argH2 (Q8U705)
- Albidiferax ferrireducens (strain ATCC BAA-621 / DSM 15236 / T118) (Rhodoferax ferrireducens): argH (Q21XR4)
- Alcanivorax borkumensis (strain ATCC 700651 / DSM 11573 / NCIMB 13689 / SK2): argH (Q0VM25)
- Aliarcobacter butzleri (strain RM4018) (Arcobacter butzleri): argH (A8ESF7)
- Aliivibrio fischeri (strain ATCC 700601 / ES114) (Vibrio fischeri): argH (Q5E2E8)
- Alkalilimnicola ehrlichii (strain ATCC BAA-1101 / DSM 17681 / MLHE-1): argH (Q0A574)
- Alkaliphilus metalliredigens (strain QYMF): argH (A6TL09)
- Alteromonas mediterranea (strain DSM 17117 / CIP 110805 / LMG 28347 / Deep ecotype): argH (B4S0H4)
- Anaeromyxobacter dehalogenans (strain 2CP-C): argH (Q2IGX8)
- Anaeromyxobacter dehalogenans (strain ATCC BAA-258 / DSM 21875 / 2CP-1): argH (B8JAN8)
- Anaeromyxobacter sp. (strain Fw109-5): argH (A7H771)
- Anaeromyxobacter sp. (strain K): argH (B4UHY4)
- Anas platyrhynchos (Mallard) (Anas boschas): ASL2 (P24058)
- Anoxybacillus flavithermus (strain DSM 21510 / WK1): argH (B7GGR5)
- Anser anser anser (Western greylag goose): ASL (P33110)
- Aquarana catesbeiana (American bullfrog) (Rana catesbeiana): ASL (P51464)
- Aquifex aeolicus (strain VF5): argH (O67383)
- Arabidopsis thaliana (Mouse-ear cress): At5g10920 (Q9LEU8)
- Archaeoglobus fulgidus (strain ATCC 49558 / DSM 4304 / JCM 9628 / NBRC 100126 / VC-16): argH (O29379)
- Aromatoleum aromaticum (strain DSM 19018 / LMG 30748 / EbN1) (Azoarcus sp. (strain EbN1)): argH (Q5P7H3)
- Azoarcus olearius: argH (A1K451)
- Azotobacter vinelandii (strain DJ / ATCC BAA-1303): argH (C1DJ48)
- Bacillus anthracis: argH-2 (Q81KV8)
- Bacillus anthracis (strain A0248): argH (C3PB96)
- Bacillus anthracis (strain CDC 684 / NRRL 3495): argH (C3L913)
- Bacillus cereus (strain AH187): argH (B7HRS6)
- Bacillus cereus (strain AH820): argH (B7JS05)
- Bacillus cereus (strain ATCC 10987 / NRS 248): argH (Q72ZA4)
- Bacillus cereus (strain ATCC 14579 / DSM 31 / CCUG 7414 / JCM 2152 / NBRC 15305 / NCIMB 9373 / NCTC 2599 / NRRL B-3711): argH (Q817C7)
- Bacillus cereus (strain B4264): argH (B7H6Y4)
- Bacillus cereus (strain G9842): argH (B7IK28)
- Bacillus cereus (strain ZK / E33L): argH (Q633G5)
- Bacillus cytotoxicus (strain DSM 22905 / CIP 110041 / 391-98 / NVH 391-98): argH (A7GTR4)
- Bacillus licheniformis (strain ATCC 14580 / DSM 13 / JCM 2505 / CCUG 7422 / NBRC 12200 / NCIMB 9375 / NCTC 10341 / NRRL NRS-1264 / Gibson 46): argH (Q65G68)
- Bacillus mycoides (strain KBAB4) (Bacillus weihenstephanensis): argH (A9VKE0)
- Bacillus pumilus (strain SAFR-032): argH (A8FG69)
- Bacillus subtilis (strain 168): argH (O34858)
- Bacillus thuringiensis (strain Al Hakam): argH (A0RJM3)
- Bacillus thuringiensis subsp. konkukian (strain 97-27): argH (Q6HCP8)
- Bacillus velezensis (strain DSM 23117 / BGSC 10A6 / LMG 26770 / FZB42) (Bacillus amyloliquefaciens subsp. plantarum): argH (A7Z7L9)
- Bacteroides fragilis (strain ATCC 25285 / DSM 2151 / CCUG 4856 / JCM 11019 / LMG 10263 / NCTC 9343 / Onslow / VPI 2553 / EN-2): argH (Q5LI10)
- Bacteroides fragilis (strain YCH46): argH (Q64Z15)
- Bacteroides thetaiotaomicron (strain ATCC 29148 / DSM 2079 / JCM 5827 / CCUG 10774 / NCTC 10582 / VPI-5482 / E50): argH (Q8A1D3)
- Bartonella bacilliformis (strain ATCC 35685 / KC583 / Herrer 020/F12,63): argH (A1UQY9)
- Bartonella tribocorum (strain DSM 28219 / CCUG 45778 / CIP 105476 / IBS 506): argH (A9IZG7)
- Bifidobacterium longum (strain DJO10A): argH (B3DSY6)
- Bifidobacterium longum (strain NCC 2705): argH (Q8G5F3)
- Bifidobacterium longum subsp. infantis (strain ATCC 15697 / DSM 20088 / JCM 1222 / NCTC 11817 / S12): argH (B7GTN9)
- Bordetella avium (strain 197N): argH (Q2L1J6)
- Bordetella bronchiseptica (strain ATCC BAA-588 / NCTC 13252 / RB50) (Alcaligenes bronchisepticus): argH (Q7WJI7)
- Bordetella parapertussis (strain 12822 / ATCC BAA-587 / NCTC 13253): argH (Q7WAE4)
- Bordetella pertussis (strain Tohama I / ATCC BAA-589 / NCTC 13251): argH (Q7VVG6)
- Bos taurus (Bovine): ASL (Q3SZJ0)
- Bradyrhizobium diazoefficiens (strain JCM 10833 / BCRC 13528 / IAM 13628 / NBRC 14792 / USDA 110): argH (P59613)
- Bradyrhizobium sp. (strain BTAi1 / ATCC BAA-1182): argH (A5EB50)
- Bradyrhizobium sp. (strain ORS 278): argH (A4Z1S4)
- Brucella abortus (strain 2308): argH (Q2YR87)
- Brucella abortus (strain S19): argH (B2S8N8)
- Brucella abortus biovar 1 (strain 9-941): argH (Q57AS3)
- Brucella anthropi (strain ATCC 49188 / DSM 6882 / CCUG 24695 / JCM 21032 / LMG 3331 / NBRC 15819 / NCTC 12168 / Alc 37) (Ochrobactrum anthropi): argH (A6WXL6)
- Brucella canis (strain ATCC 23365 / NCTC 10854 / RM-666): argH (A9M968)
- Brucella melitensis biotype 1 (strain ATCC 23456 / CCUG 17765 / NCTC 10094 / 16M): argH (Q8YJJ7)
- Brucella melitensis biotype 2 (strain ATCC 23457): argH (C0RFM4)
- Brucella suis (strain ATCC 23445 / NCTC 10510): argH (B0CIY4)
- Brucella suis biovar 1 (strain 1330): argH (Q8FYA4)
- Buchnera aphidicola subsp. Acyrthosiphon pisum (strain APS) (Acyrthosiphon pisum symbiotic bacterium): argH (P57159)
- Buchnera aphidicola subsp. Baizongia pistaciae (strain Bp): argH (P59614)
- Buchnera aphidicola subsp. Cinara cedri (strain Cc): argH (Q058D5)
- Buchnera aphidicola subsp. Schizaphis graminum (strain Sg): argH (Q8KA59)
- Burkholderia cenocepacia (strain ATCC BAA-245 / DSM 16553 / LMG 16656 / NCTC 13227 / J2315 / CF5610) (Burkholderia cepacia (strain J2315)): argH (B4E8D2)
- Burkholderia cenocepacia (strain HI2424): argH (A0K9K2)
- Burkholderia lata (strain ATCC 17760 / DSM 23089 / LMG 22485 / NCIMB 9086 / R18194 / 383): argH (Q39DW2)
- Burkholderia mallei (strain ATCC 23344): argH (Q62LD1)
- Burkholderia mallei (strain NCTC 10229): argH (A2SAG6)
- Burkholderia mallei (strain NCTC 10247): argH (A3MLL6)
- Burkholderia mallei (strain SAVP1): argH (A1V5V1)
- Burkholderia multivorans (strain ATCC 17616 / 249): argH (P59615)
- Burkholderia orbicola (strain AU 1054): argH (Q1BUI4)
- Burkholderia orbicola (strain MC0-3): argH (B1JWR5)
- Burkholderia thailandensis (strain ATCC 700388 / DSM 13276 / CCUG 48851 / CIP 106301 / E264): argH (Q2T079)
- Burkholderia vietnamiensis (strain G4 / LMG 22486) (Burkholderia cepacia (strain R1808)): argH (A4JGV8)
- Caldanaerobacter subterraneus subsp. tengcongensis (strain DSM 15242 / JCM 11007 / NBRC 100824 / MB4) (Thermoanaerobacter tengcongensis): argH (Q8R7C3)
- Caldicellulosiruptor bescii (strain ATCC BAA-1888 / DSM 6725 / KCTC 15123 / Z-1320) (Anaerocellum thermophilum): argH (B9MRP4)
- Caldicellulosiruptor saccharolyticus (strain ATCC 43494 / DSM 8903 / Tp8T 6331): argH (A4XKG3)
- Campylobacter concisus (strain 13826): argH (A7ZC90)
- Campylobacter curvus (strain 525.92): argH (A7GXA8)
- Campylobacter hominis (strain ATCC BAA-381 / DSM 21671 / CCUG 45161 / LMG 19568 / NCTC 13146 / CH001A): argH (A7I3C8)
- Campylobacter jejuni (strain RM1221): argH (Q5HUM8)
- Campylobacter jejuni subsp. doylei (strain ATCC BAA-1458 / RM4099 / 269.97): argH (A7H3C0)
- Campylobacter jejuni subsp. jejuni serotype O:2 (strain ATCC 700819 / NCTC 11168): argH (Q46104)
- Campylobacter jejuni subsp. jejuni serotype O:23/36 (strain 81-176): argH (A1VZR4)
- Campylobacter jejuni subsp. jejuni serotype O:6 (strain 81116 / NCTC 11828): argH (A8FLY0)
- Candida albicans (Yeast): ARG4 (P43061)
- Carboxydothermus hydrogenoformans (strain ATCC BAA-161 / DSM 6008 / Z-2901): argH (Q3A9W6)
- Caulobacter sp. (strain K31): argH (B0T2T7)
- Caulobacter vibrioides (strain ATCC 19089 / CIP 103742 / CB 15) (Caulobacter crescentus): argH (Q9A683)
- Cereibacter sphaeroides (strain ATCC 17023 / DSM 158 / JCM 6121 / CCUG 31486 / LMG 2827 / NBRC 12203 / NCIMB 8253 / ATH 2.4.1.) (Rhodobacter sphaeroides): argH (Q3IZY2)
- Cereibacter sphaeroides (strain ATCC 17025 / ATH 2.4.3) (Rhodobacter sphaeroides): argH (A4WVB9)
- Cereibacter sphaeroides (strain ATCC 17029 / ATH 2.4.9) (Rhodobacter sphaeroides): argH (A3PMB7)
- Chelativorans sp. (strain BNC1): argH (Q11DW5)
- Chlamydomonas reinhardtii (Chlamydomonas smithii): ARG7 (P22675)
- Chlorobaculum parvum (strain DSM 263 / NCIMB 8327) (Chlorobium vibrioforme subsp. thiosulfatophilum): argH (B3QN90)
- Chlorobaculum tepidum (strain ATCC 49652 / DSM 12025 / NBRC 103806 / TLS) (Chlorobium tepidum): argH (Q8KDJ5)
- Chlorobium chlorochromatii (strain CaD3): argH (Q3ASM4)
- Chlorobium limicola (strain DSM 245 / NBRC 103803 / 6330): argH (B3ECP3)
- Chlorobium luteolum (strain DSM 273 / BCRC 81028 / 2530) (Pelodictyon luteolum): argH (Q3B426)
- Chlorobium phaeobacteroides (strain DSM 266 / SMG 266 / 2430): argH (A1BG31)
- Chloroflexus aggregans (strain MD-66 / DSM 9485): argH (B8GD12)
- Chloroflexus aurantiacus (strain ATCC 29364 / DSM 637 / Y-400-fl): argH (B9LD91)
- Chloroflexus aurantiacus (strain ATCC 29366 / DSM 635 / J-10-fl): argH (A9WJR8)
- Chromobacterium violaceum (strain ATCC 12472 / DSM 30191 / JCM 1249 / CCUG 213 / NBRC 12614 / NCIMB 9131 / NCTC 9757 / MK): argH (Q7P1U7)
- Chromohalobacter israelensis (strain ATCC BAA-138 / DSM 3043 / CIP 106854 / NCIMB 13768 / 1H11) (Chromohalobacter salexigens): argH (Q1QSV4)
- Citrifermentans bemidjiense (strain ATCC BAA-1014 / DSM 16622 / JCM 12645 / Bem) (Geobacter bemidjiensis): argH (B5ED16)
- Citrobacter koseri (strain ATCC BAA-895 / CDC 4225-83 / SGSC4696): argH (A8AKW2)
- Clavibacter michiganensis subsp. michiganensis (strain NCPPB 382): argH (A5CSI8)
- Clavibacter sepedonicus (Clavibacter michiganensis subsp. sepedonicus): argH (B0RHD6)
- Clostridioides difficile (strain 630) (Peptoclostridium difficile): argH (Q182I5)
- Clostridium acetobutylicum (strain ATCC 824 / DSM 792 / JCM 1419 / IAM 19013 / LMG 5710 / NBRC 13948 / NRRL B-527 / VKM B-1787 / 2291 / W): argH (Q97KE5)
- Clostridium beijerinckii (strain ATCC 51743 / NCIMB 8052) (Clostridium acetobutylicum): argH (A6M1Z5)
- Clostridium botulinum (strain 657 / Type Ba4): argH (C3L1U2)
- Clostridium botulinum (strain ATCC 19397 / Type A): argH (A7FWU5)
- Clostridium botulinum (strain Alaska E43 / Type E3): argH (B2UYI1)
- Clostridium botulinum (strain Eklund 17B / Type B): argH (B2TQ24)
- Clostridium botulinum (strain Hall / ATCC 3502 / NCTC 13319 / Type A): argH (A5I5A3)
- Clostridium botulinum (strain Kyoto / Type A2): argH (C1FU67)
- Clostridium botulinum (strain Langeland / NCTC 10281 / Type F): argH (A7GGQ8)
- Clostridium botulinum (strain Loch Maree / Type A3): argH (B1KXY0)
- Clostridium botulinum (strain Okra / Type B1): argH (B1IK07)
- Clostridium kluyveri (strain ATCC 8527 / DSM 555 / NBRC 12016 / NCIMB 10680 / K1): argH (A5N6U3)
- Clostridium kluyveri (strain NBRC 12016): argH (B9E0B2)
- Clostridium novyi (strain NT): argH (A0Q1Z1)
- Clostridium perfringens (strain 13 / Type A): argH (Q8XMJ8)
- Clostridium perfringens (strain ATCC 13124 / DSM 756 / JCM 1290 / NCIMB 6125 / NCTC 8237 / Type A): argH (Q0TTA6)
- Clostridium tetani (strain Massachusetts / E88): argH (P59616)
- Columba livia (Rock dove): ASL (Q01592)
- Corynebacterium diphtheriae (strain ATCC 700971 / NCTC 13129 / Biotype gravis): argH (Q6NHG4)
- Corynebacterium efficiens (strain DSM 44549 / YS-314 / AJ 12310 / JCM 11189 / NBRC 100395): argH (Q8FTM8)
- Corynebacterium glutamicum (strain ATCC 13032 / DSM 20300 / JCM 1318 / BCRC 11384 / CCUG 27702 / LMG 3730 / NBRC 12168 / NCIMB 10025 / NRRL B-2784 / 534): argH (O88101)
- Corynebacterium glutamicum (strain R): argH (A4QDZ5)
- Corynebacterium jeikeium (strain K411): argH (Q4JVZ7)
- Crocosphaera subtropica (strain ATCC 51142 / BH68) (Cyanothece sp. (strain ATCC 51142)): argH (B1X082)
- Cronobacter sakazakii (strain ATCC BAA-894) (Enterobacter sakazakii): argH (A7ML84)
- Cupriavidus metallidurans (strain ATCC 43123 / DSM 2839 / NBRC 102507 / CH34) (Ralstonia metallidurans): argH (Q1LJQ2)
- Cupriavidus necator (strain ATCC 17699 / DSM 428 / KCTC 22496 / NCIMB 10442 / H16 / Stanier 337) (Ralstonia eutropha): argH (Q0K7M0)
- Cupriavidus pinatubonensis (strain JMP 134 / LMG 1197) (Cupriavidus necator (strain JMP 134)): argH (Q474V6)
- Cutibacterium acnes (strain DSM 16379 / KPA171202) (Propionibacterium acnes): argH (Q6A816)
- Dechloromonas aromatica (strain RCB): argH (Q479S1)
- Dehalococcoides mccartyi (strain ATCC BAA-2100 / JCM 16839 / KCTC 5957 / BAV1): argH (A5FQ74)
- Dehalococcoides mccartyi (strain ATCC BAA-2266 / KCTC 15142 / 195) (Dehalococcoides ethenogenes (strain 195)): argH (Q3Z726)
- Dehalococcoides mccartyi (strain CBDB1): argH (Q3ZYF9)
- Deinococcus deserti (strain DSM 17065 / CIP 109153 / LMG 22923 / VCD115): argH (C1CXS0)
- Deinococcus geothermalis (strain DSM 11300 / CIP 105573 / AG-3a): argH (Q1IWM5)
- Deinococcus radiodurans (strain ATCC 13939 / DSM 20539 / JCM 16871 / CCUG 27074 / LMG 4051 / NBRC 15346 / NCIMB 9279 / VKM B-1422 / R1): argH (Q9RWJ0)
- Desulfatibacillum aliphaticivorans: argH (B8FH31)
- Desulfitobacterium hafniense (strain DSM 10664 / DCB-2): argH (B8FWX3)
- Desulfitobacterium hafniense (strain Y51): argH (Q24ZG7)
- Desulforamulus reducens (strain ATCC BAA-1160 / DSM 100696 / MI-1) (Desulfotomaculum reducens): argH (A4J174)
- Desulforudis audaxviator (strain MP104C): argH (B1I1D1)
- Desulfotalea psychrophila (strain LSv54 / DSM 12343): argH (Q6AR60)
- Desulfovibrio desulfuricans (strain ATCC 27774 / DSM 6949 / MB): argH (B8IZS3)
- Dinoroseobacter shibae (strain DSM 16493 / NCIMB 14021 / DFL 12): argH (A8LL46)
- Ectopseudomonas mendocina (strain ymp) (Pseudomonas mendocina): argH (A4XNY5)
- Edwardsiella ictaluri (strain 93-146): argH (C5BC57)
- Ehrlichia canis (strain Jake): argH (Q3YSS4)
- Ehrlichia chaffeensis (strain ATCC CRL-10679 / Arkansas): argH (Q2GFQ7)
- Ehrlichia ruminantium (strain Gardel): argH (Q5FH83)
- Ehrlichia ruminantium (strain Welgevonden): argH (Q5HBZ4)
- Enterobacter sp. (strain 638): argH (A4WG51)
- Erwinia tasmaniensis (strain DSM 17950 / CFBP 7177 / CIP 109463 / NCPPB 4357 / Et1/99): argH (B2VGA9)
- Escherichia coli (strain 55989 / EAEC): argH (B7LA60)
- Escherichia coli (strain ATCC 8739 / DSM 1576 / NBRC 3972 / NCIMB 8545 / WDCM 00012 / Crooks): argH (B1IVB8)
- Escherichia coli (strain K12 / DH10B): argH (B1XBC5)
- Escherichia coli (strain K12 / MC4100 / BW2952): argH (C5A0Q9)
- Escherichia coli (strain K12): argH (P11447)
- Escherichia coli (strain SE11): argH (B6I5H6)
- Escherichia coli (strain UTI89 / UPEC): argH (Q1R3V1)
- Escherichia coli O127:H6 (strain E2348/69 / EPEC): argH (B7UNT6)
- Escherichia coli O139:H28 (strain E24377A / ETEC): argH (A7ZUH8)
- Escherichia coli O157:H7: argH (Q8X730)
- Escherichia coli O157:H7 (strain EC4115 / EHEC): argH (B5Z062)
- Escherichia coli O17:K52:H18 (strain UMN026 / ExPEC): argH (B7NFR0)
- Escherichia coli O1:K1 / APEC: argH (A1AID8)
- Escherichia coli O45:K1 (strain S88 / ExPEC): argH (B7MI96)
- Escherichia coli O6:H1 (strain CFT073 / ATCC 700928 / UPEC): argH (Q8FB96)
- Escherichia coli O6:K15:H31 (strain 536 / UPEC): argH (Q0TAA0)
- Escherichia coli O7:K1 (strain IAI39 / ExPEC): argH (B7NU40)
- Escherichia coli O8 (strain IAI1): argH (B7M714)
- Escherichia coli O81 (strain ED1a): argH (B7MR51)
- Escherichia coli O9:H4 (strain HS): argH (A8A768)
- Escherichia fergusonii (strain ATCC 35469 / DSM 13698 / CCUG 18766 / IAM 14443 / JCM 21226 / LMG 7866 / NBRC 102419 / NCTC 12128 / CDC 0568-73): argH (B7LUN5)
- Exiguobacterium artemiae (strain DSM 17290 / CCUG 55495 / CIP 109462 / JCM 13490 / 255-15) (Exiguobacterium sibiricum): argH (B1YJ36)
- Exiguobacterium sp. (strain ATCC BAA-1283 / AT1b): argH (C4L2P3)
- Frankia casuarinae (strain DSM 45818 / CECT 9043 / HFP020203 / CcI3): argH (Q2J867)
- Gallus gallus (Chicken): ASL2 (P05083)
- Geobacillus kaustophilus (strain HTA426): argH (Q5KW95)
- Geobacillus sp. (strain WCH70): argH (C5D678)
- Geobacillus thermodenitrificans (strain NG80-2): argH (A4IRS2)
- Geobacter metallireducens (strain ATCC 53774 / DSM 7210 / GS-15): argH (Q39Z69)
- Geobacter sp. (strain M21): argH (C6E6Y9)
- Geobacter sulfurreducens (strain ATCC 51573 / DSM 12127 / PCA): argH (Q74GT9)
- Geotalea daltonii (strain DSM 22248 / JCM 15807 / FRC-32) (Geobacter daltonii): argH (B9M377)
- Geotalea uraniireducens (strain Rf4) (Geobacter uraniireducens): argH (A5GDA7)
- Gillisella ampelina (strain ATCC BAA-846 / DSM 112012 / S4) (Agrobacterium vitis): argH (B9JTJ2)
- Glaesserella parasuis serovar 5 (strain SH0165) (Haemophilus parasuis): argH (B8F531)
- Gloeobacter violaceus (strain ATCC 29082 / PCC 7421): argH (Q7NLS0)
- Gloeothece citriformis (strain PCC 7424) (Cyanothece sp. (strain PCC 7424)): argH (B7K8U6)
- Gluconacetobacter diazotrophicus (strain ATCC 49037 / DSM 5601 / CCUG 37298 / CIP 103539 / LMG 7603 / PAl5): argH (A9HRH6)
- Gluconobacter oxydans (strain 621H) (Gluconobacter suboxydans): argH (Q5FPK5)
- Haemophilus ducreyi (strain 35000HP / ATCC 700724): argH (Q7VME5)
- Haemophilus influenzae (strain 86-028NP): argH (Q4QM89)
- Haemophilus influenzae (strain ATCC 51907 / DSM 11121 / KW20 / Rd): argH (P44314)
- Haemophilus influenzae (strain PittEE): argH (A5UDR3)
- Haemophilus influenzae (strain PittGG): argH (A5UHW3)
- Hahella chejuensis (strain KCTC 2396): argH (Q2SQ67)
- Halalkalibacterium halodurans (strain ATCC BAA-125 / DSM 18197 / FERM 7344 / JCM 9153 / C-125) (Bacillus halodurans): argH (Q9K821)
- Haloarcula marismortui (strain ATCC 43049 / DSM 3752 / JCM 8966 / VKM B-1809) (Halobacterium marismortui): argH (Q5UZ47)
- Halobacterium salinarum (strain ATCC 29341 / DSM 671 / R1): argH (B0R7V5)
- Halobacterium salinarum (strain ATCC 700922 / JCM 11081 / NRC-1) (Halobacterium halobium): argH (Q9HMQ3)
- Halorhodospira halophila (strain DSM 244 / SL1) (Ectothiorhodospira halophila (strain DSM 244 / SL1)): argH (A1WVT8)
- Helicobacter hepaticus (strain ATCC 51449 / 3B1): argH (Q7VFF8)
- Heliobacterium mobile (Heliobacillus mobilis): Q8GDU5
- Herminiimonas arsenicoxydans: argH (A4G3U8)
- Herpetosiphon aurantiacus (strain ATCC 23779 / DSM 785 / 114-95): argH (A9AWL1)
- Histophilus somni (strain 129Pt) (Haemophilus somnus): argH (Q0I2U1)
- Histophilus somni (strain 2336) (Haemophilus somnus): argH (B0UTI4)
- Homo sapiens (Human): ASL (P04424)
- Hydrogenobaculum sp. (strain Y04AAS1): argH (B4U6T9)
- Hydrogenovibrio crunogenus (strain DSM 25203 / XCL-2) (Thiomicrospira crunogena): argH (Q31JG7)
- Hyphomonas neptunium (strain ATCC 15444): argH (Q0BWK6)
- Jannaschia sp. (strain CCS1): argH (Q28V48)
- Janthinobacterium sp. (strain Marseille) (Minibacterium massiliensis): argH (A6SX31)
- Kineococcus radiotolerans (strain ATCC BAA-149 / DSM 14245 / SRS30216): argH (A6WCT0)
- Klebsiella pneumoniae subsp. pneumoniae (strain ATCC 700721 / MGH 78578): argH (A6TGE4)
- Klebsiella variicola (strain 342) (Klebsiella pneumoniae): argH (B5XZ16)
- Koribacter versatilis (strain Ellin345): argH (Q1IIZ3)
- Lachnoclostridium phytofermentans (strain ATCC 700394 / DSM 18823 / ISDg) (Clostridium phytofermentans): argH (A9KQ51)
- Lachnospira eligens (strain ATCC 27750 / DSM 3376 / VPI C15-48 / C15-B4) (Eubacterium eligens): argH (C4Z0V2)
- Lacticaseibacillus paracasei (strain ATCC 334 / BCRC 17002 / CCUG 31169 / CIP 107868 / KCTC 3260 / NRRL B-441) (Lactobacillus paracasei): argH (Q033U6)
- Lactiplantibacillus plantarum (strain ATCC BAA-793 / NCIMB 8826 / WCFS1) (Lactobacillus plantarum): argH (P59617)
- Lactococcus lactis subsp. cremoris (strain MG1363): argH (A2RHL0)
- Lactococcus lactis subsp. cremoris (strain SK11): argH (Q032X5)
- Lactococcus lactis subsp. lactis (strain IL1403) (Streptococcus lactis): argH (Q9CJ76)
- Laribacter hongkongensis (strain HLHK9): argH (C1D665)
- Lawsonia intracellularis (strain PHE/MN1-00): argH (Q1MQL6)
- Legionella pneumophila (strain Corby): argH (A5IHA2)
- Legionella pneumophila (strain Lens): argH (Q5WZ49)
- Legionella pneumophila (strain Paris): argH (Q5X7P8)
- Legionella pneumophila subsp. pneumophila (strain Philadelphia 1 / ATCC 33152 / DSM 7513): argH (Q5ZY77)
- Leifsonia xyli subsp. xyli (strain CTCB07): argH (Q6AGC8)
- Leptospira biflexa serovar Patoc (strain Patoc 1 / ATCC 23582 / Paris): argH (B0SR12)
- Leptospira biflexa serovar Patoc (strain Patoc 1 / Ames): argH (B0SHK4)
- Leptospira borgpetersenii serovar Hardjo-bovis (strain JB197): argH (Q04RM0)
- Leptospira borgpetersenii serovar Hardjo-bovis (strain L550): argH (Q052A1)
- Leptospira interrogans serogroup Icterohaemorrhagiae serovar Lai (strain 56601): argH (Q8F4G5)
- Leptospira interrogans serogroup Icterohaemorrhagiae serovar copenhageni (strain Fiocruz L1-130): argH (Q72RA8)
- Leptothrix cholodnii (strain ATCC 51168 / LMG 8142 / SP-6) (Leptothrix discophora (strain SP-6)): argH (B1Y070)
- Leuconostoc citreum (strain KM20): argH (B1MZP3)
- Leuconostoc mesenteroides subsp. mesenteroides (strain ATCC 8293 / DSM 20343 / BCRC 11652 / CCM 1803 / JCM 6124 / NCDO 523 / NBRC 100496 / NCIMB 8023 / NCTC 12954 / NRRL B-1118 / 37Y): argH (Q03W71)
- Ligilactobacillus salivarius (strain UCC118) (Lactobacillus salivarius): argH (Q1WV66)
- Limnospira platensis (strain NIES-39 / UTEX 3086 / IAM M-135) (Arthrospira platensis): argH (P0DXD4)
- Limosilactobacillus fermentum (strain NBRC 3956 / LMG 18251) (Lactobacillus fermentum): argH (B2GE78)
- Limosilactobacillus reuteri (strain DSM 20016) (Lactobacillus reuteri): argH (A5VJH2)
- Limosilactobacillus reuteri subsp. reuteri (strain JCM 1112) (Lactobacillus reuteri): argH (B2G6Y7)
- Listeria innocua serovar 6a (strain ATCC BAA-680 / CLIP 11262): argH (Q929S8)
- Listeria monocytogenes serotype 4a (strain HCC23): argH (B8DH27)
- Listeria monocytogenes serotype 4b (strain CLIP80459): argH (C1KX44)
- Listeria monocytogenes serotype 4b (strain F2365): argH (Q71XS3)
- Listeria monocytogenes serovar 1/2a (strain ATCC BAA-679 / EGD-e): argH (Q8Y5H1)
- Listeria welshimeri serovar 6b (strain ATCC 35897 / DSM 20650 / CCUG 15529 / CIP 8149 / NCTC 11857 / SLCC 5334 / V8): argH (A0AKJ8)
- Macaca fascicularis (Crab-eating macaque) (Cynomolgus monkey): ASL (Q60HH3)
- Macrococcoides caseolyticum (strain JCSC5402) (Macrococcus caseolyticus): argH (B9EAN2)
- Magnetococcus marinus (strain ATCC BAA-1437 / JCM 17883 / MC-1): argH (A0LE33)
- Mannheimia succiniciproducens (strain KCTC 0769BP / MBEL55E): argH (Q65W16)
- Maricaulis maris (strain MCS10) (Caulobacter maris): argH (Q0AM30)
- Maridesulfovibrio salexigens (strain ATCC 14822 / DSM 2638 / NCIMB 8403 / VKM B-1763) (Desulfovibrio salexigens): argH (C6BTR8)
- Mesorhizobium japonicum (strain LMG 29417 / CECT 9101 / MAFF 303099) (Mesorhizobium loti (strain MAFF 303099)): argH1 (Q98G36), argH2 (Q981V0)
- Methanocaldococcus jannaschii (strain ATCC 43067 / DSM 2661 / JAL-1 / JCM 10045 / NBRC 100440) (Methanococcus jannaschii): argH (Q58201)
- Methanocella arvoryzae (strain DSM 22066 / NBRC 105507 / MRE50): argH (Q0W7A4)
- Methanococcoides burtonii (strain DSM 6242 / NBRC 107633 / OCM 468 / ACE-M): argH (Q12X66)
- Methanococcus aeolicus (strain ATCC BAA-1280 / DSM 17508 / OCM 812 / Nankai-3): argH (A6UW73)
